A lipid-related gene of Saccharomyces cerevisiae S288c (LIPID MAPS Proteome Database).

EC Number: 3.2.1.-
GO function: glucan endo-1,3-beta-D-glucosidase activity (ISS)
GO process: carbohydrate metabolic process (IEA); cell wall organization (IEA); cytokinesis, completion of separation (IMP)
GO component: extracellular region (IEA); fungal-type cell wall (IDA)
Domains: Glycoside hydrolase superfamily; Glycoside hydrolase, catalytic domain; Glycoside hydrolase, family 17

The entry described above is SCW11, Scw11p (Saccharomyces cerevisiae S288c).